6-Aminonicotinamide
Homo sapiens, Comparative Toxicogenomics Database, MeSH D015120

6-Aminonicotinamide results in decreased localization of protein:
- SOX17 (PMID 24154490)

Interactions in context:
- [6-Aminonicotinamide co-treated with spautin-1] results in increased degradation of EIF4A1 protein (PMID 30821613)
- 6-Aminonicotinamide inhibits the reaction [Fenretinide results in increased phosphorylation of GSK3B protein] (PMID 25246272)
- 6-Aminonicotinamide inhibits the reaction [Arsenic Trioxide results in increased expression of HMOX1 protein] (PMID 25246272)
- 6-Aminonicotinamide inhibits the reaction [Arsenic Trioxide results in increased cleavage of PARP1 protein] (PMID 25246272)

Effects on cell and tissue processes:
- 6-Aminonicotinamide inhibits the reaction [SNCA protein mutant form promotes the reaction [Paraquat results in increased cell death]], in Dopaminergic Neurons, Cell Line, Transformed (PMID 27324791)
- 6-Aminonicotinamide inhibits the reaction [SNCA protein promotes the reaction [Paraquat results in increased cell death]], in Dopaminergic Neurons, Cell Line, Transformed (PMID 27324791)
- 6-Aminonicotinamide promotes the reaction [Fenretinide results in increased positive regulation of cell death], in Retina, Cell Line, Tumor (PMID 25246272)
- 6-Aminonicotinamide results in increased positive regulation of cell death, in Retina, Cell Line, Tumor (PMID 25246272)
- 6-Aminonicotinamide results in decreased positive regulation of protein import into nucleus, in Pluripotent Stem Cells, Cells, Cultured (PMID 24154490)
- 6-Aminonicotinamide results in decreased translation, in Ovary, Cell Line, Tumor (PMID 30821613)
